Organism: Saccharophagus degradans (strain 2-40 / ATCC 43961 / DSM 17024)

Sub-pathway: protein N(6)-(lipoyl)lysine from octanoyl-[acyl-carrier-protein]
Step 1 of 2: Octanoyltransferase, gene lipB (Sde_3335), UniProt Q21FD9, EC 2.3.1.181
  octanoyl-[ACP] + L-lysyl-[protein] = N(6)-octanoyl-L-lysyl-[protein] + holo-[ACP] + H(+) [RHEA:17665]
  Location: Cytoplasm
  Evidence for the pathway: by sequence model

Pathway: protein lipoylation via endogenous pathway (protein modification) in Saccharophagus degradans (strain 2-40 / ATCC 43961 / DSM 17024).
